MNXR130252: ribonucleoside-diphosphate reductase

Reaction: (4R,5R)-1,2-dithiane-4,5-diol (MNXM1105777) + dCDP (MNXM411) + H2O (WATER) = CDP + L-1,4-dithiothreitol (MNXM735884)
Not balanced or not checked.
Compounds:
- (4R,5R)-1,2-dithiane-4,5-diol (MNXM1105777; chebi:42147), C4H8O2S2, charge 0, SMILES O[C@H]1CSSC[C@@H]1O
- dCDP (MNXM411; chebi:58593), C9H12N3O10P2, charge -3, SMILES NC1=NC(=O)N([C@H]2C[C@H](O)[C@@H](COP(=O)([O-])OP(=O)([O-])[O-])O2)C=C1
- H2O (WATER; mnx:WATER), H2O, charge 0, SMILES [H]O[H]
- CDP (named as in the source reaction)
- L-1,4-dithiothreitol (MNXM735884; chebi:42106), C4H10O2S2, charge 0, SMILES O[C@@H](CS)[C@@H](O)CS
EC numbers: 1.17.4.1 (ribonucleoside-diphosphate reductase)

The same reaction in each source database:
- SABIO-RK 11099: CDP + 1,4-Dithiothreitol = H2O + dCDP + Oxidized dithiothreitol
